A compound

Properties:
* Formula: C14H9NO3
* Exact mass: 239.0582
* Mol weight: 239.23

This compound is Dianthalexin.
KEGG compound C08477
Also called: 7-Hydroxy-2-phenyl-4H-3,1-benzoxazin-4-one

Cross-references:
* CAS: 85915-62-4
* PubChem: 10670
* ChEBI: 4491
* KNApSAcK: C00001536
* NIKKAJI: J454.224J
